Reaction: isatin amidohydrolase
KEGG reaction R11181

## Equation
Isatin + H2O <=> Isatinate

## Compounds
H2O (C00001, H2O)
Isatin (C11129, C8H5NO2)
Isatinate (C21155)

## Substrate-product pairs
Isatin / Isatinate (RC03383)

## Enzymes
isatin hydrolase (EC 3.5.2.20)

## Cross-references
RHEA: 43235
